Folic Acid (part 38 of 43)
Mus musculus, Comparative Toxicogenomics Database, MeSH D005492

- [1,2-Dimethylhydrazine co-treated with Folic Acid] results in decreased expression of TIMM8B mRNA (PMID 22206623)
- [Methionine deficiency co-treated with Choline deficiency co-treated with Folic Acid deficiency] results in decreased expression of TIMM9 mRNA (PMID 20938992)
- [Choline deficiency co-treated with Folic Acid deficiency] results in increased expression of TIMP1 mRNA (PMID 23439872)
- [Methionine deficiency co-treated with Choline deficiency co-treated with Folic Acid deficiency] results in increased expression of TIMP1 mRNA (PMID 20938992)
- [1,2-Dimethylhydrazine co-treated with Folic Acid] results in decreased expression of TIMP2 mRNA (PMID 22206623)
- [Methionine deficiency co-treated with Choline deficiency co-treated with Folic Acid deficiency] results in increased expression of TIMP2 mRNA (PMID 20938992)
- trichostatin A inhibits the reaction [Folic Acid results in decreased expression of TIMP3 mRNA] (PMID 39617304)
- Folic Acid inhibits the reaction [1,2-Dimethylhydrazine results in increased expression of TINAGL1 mRNA] (PMID 22206623)
- [1,2-Dimethylhydrazine co-treated with Folic Acid] results in decreased expression of TINF2 mRNA (PMID 22206623)
- [1,2-Dimethylhydrazine co-treated with Folic Acid] results in decreased expression of TIPARP mRNA (PMID 22206623)
- [1,2-Dimethylhydrazine co-treated with Folic Acid] results in decreased expression of TIPIN mRNA (PMID 22206623)
- [Methionine deficiency co-treated with Choline deficiency co-treated with Folic Acid deficiency] results in decreased methylation of TIPIN gene (PMID 20938992)
- [1,2-Dimethylhydrazine co-treated with Folic Acid] results in increased expression of TIPRL mRNA (PMID 22206623)
- [1,2-Dimethylhydrazine co-treated with Folic Acid] results in decreased expression of TIRAP mRNA (PMID 22206623)
- [Methionine deficiency co-treated with Choline deficiency co-treated with Folic Acid deficiency] results in decreased methylation of TIRAP gene (PMID 20938992)
- [Folic Acid deficiency results in increased abundance of Homocysteine] which results in decreased expression of TJP1 mRNA (PMID 21647593)
- Folic Acid inhibits the reaction [1,2-Dimethylhydrazine results in decreased expression of TJP1 mRNA] (PMID 22206623)
- [1,2-Dimethylhydrazine co-treated with Folic Acid] results in increased expression of TJP2 mRNA (PMID 22206623)
- [1,2-Dimethylhydrazine co-treated with Folic Acid] results in decreased expression of TK1 mRNA (PMID 22206623)
- [1,2-Dimethylhydrazine co-treated with Folic Acid] results in decreased expression of TKFC mRNA (PMID 22206623)
- [1,2-Dimethylhydrazine co-treated with Folic Acid] results in increased expression of TKT mRNA (PMID 22206623)
- [Methionine deficiency co-treated with Choline deficiency co-treated with Folic Acid deficiency] results in decreased methylation of and results in increased expression of TKT (PMID 20938992)
- [Methionine deficiency co-treated with Choline deficiency co-treated with Folic Acid deficiency] results in decreased methylation of TKT gene (PMID 20938992)
- [Methionine deficiency co-treated with Choline deficiency co-treated with Folic Acid deficiency] results in increased expression of TKT mRNA (PMID 20938992)
- [1,2-Dimethylhydrazine co-treated with Folic Acid] results in decreased expression of TLCD3A mRNA (PMID 22206623)
- [Methionine deficiency co-treated with Choline deficiency co-treated with Folic Acid deficiency] results in decreased methylation of TLCD4 gene (PMID 20938992)
- [1,2-Dimethylhydrazine co-treated with Folic Acid] results in decreased expression of TLE1 mRNA (PMID 22206623)
- [Methionine deficiency co-treated with Choline deficiency co-treated with Folic Acid deficiency] results in increased methylation of TLE1 gene (PMID 20938992)
- [1,2-Dimethylhydrazine co-treated with Folic Acid] results in increased expression of TLE3 mRNA (PMID 22206623)
- [1,2-Dimethylhydrazine co-treated with Folic Acid] results in decreased expression of TLE5 mRNA (PMID 22206623)
- Folic Acid inhibits the reaction [1,2-Dimethylhydrazine results in decreased expression of TLK1 mRNA] (PMID 22206623)
- Folic Acid inhibits the reaction [1,2-Dimethylhydrazine results in increased expression of TLN1 mRNA] (PMID 22206623)
- [Methionine deficiency co-treated with Choline deficiency co-treated with Folic Acid deficiency] results in increased methylation of TLN1 gene (PMID 20938992)
- [Methionine deficiency co-treated with Choline deficiency co-treated with Folic Acid deficiency] results in increased expression of TLNRD1 mRNA (PMID 20938992)
- [Methionine deficiency co-treated with Choline deficiency co-treated with Folic Acid deficiency] results in increased methylation of TLNRD1 gene (PMID 20938992)
- [1,2-Dimethylhydrazine co-treated with Folic Acid] results in decreased expression of TLR1 mRNA (PMID 22206623)
- [Methionine deficiency co-treated with Choline deficiency co-treated with Folic Acid deficiency] results in increased expression of TLR1 mRNA (PMID 20938992)
- [1,2-Dimethylhydrazine co-treated with Folic Acid] results in decreased expression of TLR2 mRNA (PMID 22206623)
- [1,2-Dimethylhydrazine co-treated with Folic Acid] results in decreased expression of TLR4 mRNA (PMID 22206623)
- [Methionine deficiency co-treated with Choline deficiency co-treated with Folic Acid deficiency] results in increased expression of TLR4 mRNA (PMID 20938992)
- [Methionine deficiency co-treated with Choline deficiency co-treated with Folic Acid deficiency] results in increased expression of TLR6 mRNA (PMID 20938992)
- [Methionine deficiency co-treated with Choline deficiency co-treated with Folic Acid deficiency] results in increased expression of TLR7 mRNA (PMID 20938992)
- [Methionine deficiency co-treated with Choline deficiency co-treated with Folic Acid deficiency] results in increased methylation of TLX1 gene (PMID 20938992)
- [1,2-Dimethylhydrazine co-treated with Folic Acid] results in increased expression of TLX2 mRNA (PMID 22206623)
- [Methionine deficiency co-treated with Choline deficiency co-treated with Folic Acid deficiency] results in decreased methylation of TLX2 gene (PMID 20938992)
- [1,2-Dimethylhydrazine co-treated with Folic Acid] results in decreased expression of TM2D1 mRNA (PMID 22206623)
- [Methionine deficiency co-treated with Choline deficiency co-treated with Folic Acid deficiency] results in decreased methylation of TM2D1 gene (PMID 20938992)
- [1,2-Dimethylhydrazine co-treated with Folic Acid] results in decreased expression of TM2D2 mRNA (PMID 22206623)
- [1,2-Dimethylhydrazine co-treated with Folic Acid] results in decreased expression of TM4SF1 mRNA (PMID 22206623)
- [Methionine deficiency co-treated with Choline deficiency co-treated with Folic Acid deficiency] results in increased expression of TM4SF4 mRNA (PMID 20938992)
- [Methionine deficiency co-treated with Choline deficiency co-treated with Folic Acid deficiency] results in decreased methylation of and results in increased expression of TM6SF1 (PMID 20938992)
- [Methionine deficiency co-treated with Choline deficiency co-treated with Folic Acid deficiency] results in decreased methylation of TM6SF1 gene (PMID 20938992)
- [Methionine deficiency co-treated with Choline deficiency co-treated with Folic Acid deficiency] results in increased expression of TM6SF1 mRNA (PMID 20938992)
- [1,2-Dimethylhydrazine co-treated with Folic Acid] results in decreased expression of TM6SF2 mRNA (PMID 22206623)
- [1,2-Dimethylhydrazine co-treated with Folic Acid] results in decreased expression of TM7SF2 mRNA (PMID 22206623)
- [1,2-Dimethylhydrazine co-treated with Folic Acid] results in decreased expression of TM9SF2 mRNA (PMID 22206623)
- [1,2-Dimethylhydrazine co-treated with Folic Acid] results in decreased expression of TM9SF3 mRNA (PMID 22206623)
- [1,2-Dimethylhydrazine co-treated with Folic Acid] results in decreased expression of TMA7 mRNA (PMID 22206623)
- [1,2-Dimethylhydrazine co-treated with Folic Acid] results in decreased expression of TMBIM4 mRNA (PMID 22206623)
- [1,2-Dimethylhydrazine co-treated with Folic Acid] results in decreased expression of TMBIM6 mRNA (PMID 22206623)
- [Methionine deficiency co-treated with Choline deficiency co-treated with Folic Acid deficiency] results in increased methylation of TMBIM6 gene (PMID 20938992)
- [Methionine deficiency co-treated with Choline deficiency co-treated with Folic Acid deficiency] results in increased expression of TMC4 mRNA (PMID 20938992)
- [Methionine deficiency co-treated with Choline deficiency co-treated with Folic Acid deficiency] results in increased expression of TMC5 mRNA (PMID 20938992)
- [1,2-Dimethylhydrazine co-treated with Folic Acid] results in decreased expression of TMC6 mRNA (PMID 22206623)
- Folic Acid inhibits the reaction [1,2-Dimethylhydrazine results in decreased expression of TMC8 mRNA] (PMID 22206623)
- [1,2-Dimethylhydrazine co-treated with Folic Acid] results in decreased expression of TMCC3 mRNA (PMID 22206623)
- [1,2-Dimethylhydrazine co-treated with Folic Acid] results in decreased expression of TMCO6 mRNA (PMID 22206623)
- [1,2-Dimethylhydrazine co-treated with Folic Acid] results in decreased expression of TMED1 mRNA (PMID 22206623)
- [1,2-Dimethylhydrazine co-treated with Folic Acid] results in decreased expression of TMED10 mRNA (PMID 22206623)
- [1,2-Dimethylhydrazine co-treated with Folic Acid] results in decreased expression of TMED2 mRNA (PMID 22206623)
- [1,2-Dimethylhydrazine co-treated with Folic Acid] results in decreased expression of TMED3 mRNA (PMID 22206623)
- [1,2-Dimethylhydrazine co-treated with Folic Acid] results in decreased expression of TMED4 mRNA (PMID 22206623)
- [1,2-Dimethylhydrazine co-treated with Folic Acid] results in increased expression of TMED8 mRNA (PMID 22206623)
- [1,2-Dimethylhydrazine co-treated with Folic Acid] results in decreased expression of TMED9 mRNA (PMID 22206623)
- [Methionine deficiency co-treated with Choline deficiency co-treated with Folic Acid deficiency] results in increased expression of TMEM100 mRNA (PMID 20938992)
- [1,2-Dimethylhydrazine co-treated with Folic Acid] results in decreased expression of TMEM101 mRNA (PMID 22206623)
- [Methionine deficiency co-treated with Choline deficiency co-treated with Folic Acid deficiency] results in decreased methylation of TMEM106C gene (PMID 20938992)
- [1,2-Dimethylhydrazine co-treated with Folic Acid] results in decreased expression of TMEM107 mRNA (PMID 22206623)
- [Methionine deficiency co-treated with Choline deficiency co-treated with Folic Acid deficiency] results in decreased methylation of TMEM107 gene (PMID 20938992)
- [1,2-Dimethylhydrazine co-treated with Folic Acid] results in decreased expression of TMEM109 mRNA (PMID 22206623)
- [Methionine deficiency co-treated with Choline deficiency co-treated with Folic Acid deficiency] results in increased methylation of TMEM11 gene (PMID 20938992)
- [1,2-Dimethylhydrazine co-treated with Folic Acid] results in decreased expression of TMEM115 mRNA (PMID 22206623)
- [Methionine deficiency co-treated with Choline deficiency co-treated with Folic Acid deficiency] results in decreased methylation of TMEM115 gene (PMID 20938992)
- [1,2-Dimethylhydrazine co-treated with Folic Acid] results in decreased expression of TMEM117 mRNA (PMID 22206623)
- Folic Acid inhibits the reaction [1,2-Dimethylhydrazine results in increased expression of TMEM119 mRNA] (PMID 22206623)
- [Methionine deficiency co-treated with Choline deficiency co-treated with Folic Acid deficiency] results in increased expression of TMEM119 mRNA (PMID 20938992)
- [1,2-Dimethylhydrazine co-treated with Folic Acid] results in decreased expression of TMEM120A mRNA (PMID 22206623)
- [1,2-Dimethylhydrazine co-treated with Folic Acid] results in increased expression of TMEM120B mRNA (PMID 22206623)
- [Methionine deficiency co-treated with Choline deficiency co-treated with Folic Acid deficiency] results in increased methylation of TMEM121B gene (PMID 20938992)
- [1,2-Dimethylhydrazine co-treated with Folic Acid] results in increased expression of TMEM123 mRNA (PMID 22206623)
- [Methionine deficiency co-treated with Choline deficiency co-treated with Folic Acid deficiency] results in decreased methylation of TMEM123 gene (PMID 20938992)
- [1,2-Dimethylhydrazine co-treated with Folic Acid] results in decreased expression of TMEM126A mRNA (PMID 22206623)
- [Methionine deficiency co-treated with Choline deficiency co-treated with Folic Acid deficiency] results in increased methylation of TMEM127 gene (PMID 20938992)
- Folic Acid inhibits the reaction [1,2-Dimethylhydrazine results in increased expression of TMEM129 mRNA] (PMID 22206623)
- [1,2-Dimethylhydrazine co-treated with Folic Acid] results in increased expression of TMEM130 mRNA (PMID 22206623)
- [Methionine deficiency co-treated with Choline deficiency co-treated with Folic Acid deficiency] results in increased expression of TMEM130 mRNA (PMID 20938992)
- [1,2-Dimethylhydrazine co-treated with Folic Acid] results in decreased expression of TMEM132A mRNA (PMID 22206623)
- [Methionine deficiency co-treated with Choline deficiency co-treated with Folic Acid deficiency] results in increased expression of TMEM132A mRNA (PMID 20938992)
- [Methionine deficiency co-treated with Choline deficiency co-treated with Folic Acid deficiency] results in increased methylation of TMEM134 gene (PMID 20938992)
- [1,2-Dimethylhydrazine co-treated with Folic Acid] results in decreased expression of TMEM135 mRNA (PMID 22206623)
- [1,2-Dimethylhydrazine co-treated with Folic Acid] results in decreased expression of TMEM147 mRNA (PMID 22206623)
- [1,2-Dimethylhydrazine co-treated with Folic Acid] results in decreased expression of TMEM14C mRNA (PMID 22206623)
- [Methionine deficiency co-treated with Choline deficiency co-treated with Folic Acid deficiency] results in decreased methylation of TMEM150A gene (PMID 20938992)
- [Methionine deficiency co-treated with Choline deficiency co-treated with Folic Acid deficiency] results in increased expression of TMEM151A mRNA (PMID 20938992)
- [1,2-Dimethylhydrazine co-treated with Folic Acid] results in decreased expression of TMEM158 mRNA (PMID 22206623)
- [1,2-Dimethylhydrazine co-treated with Folic Acid] results in decreased expression of TMEM160 mRNA (PMID 22206623)
- [Methionine deficiency co-treated with Choline deficiency co-treated with Folic Acid deficiency] results in increased methylation of TMEM160 gene (PMID 20938992)
- [1,2-Dimethylhydrazine co-treated with Folic Acid] results in decreased expression of TMEM161A mRNA (PMID 22206623)
- [Methionine deficiency co-treated with Choline deficiency co-treated with Folic Acid deficiency] results in decreased expression of TMEM161A mRNA (PMID 20938992)
- [Methionine deficiency co-treated with Choline deficiency co-treated with Folic Acid deficiency] results in increased methylation of TMEM163 gene (PMID 20938992)
- [1,2-Dimethylhydrazine co-treated with Folic Acid] results in decreased expression of TMEM165 mRNA (PMID 22206623)
- [Methionine deficiency co-treated with Choline deficiency co-treated with Folic Acid deficiency] results in increased expression of TMEM165 mRNA (PMID 20938992)
- [Methionine deficiency co-treated with Choline deficiency co-treated with Folic Acid deficiency] results in decreased methylation of TMEM168 gene (PMID 20938992)
- [1,2-Dimethylhydrazine co-treated with Folic Acid] results in decreased expression of TMEM171 mRNA (PMID 22206623)
- [1,2-Dimethylhydrazine co-treated with Folic Acid] results in decreased expression of TMEM175 mRNA (PMID 22206623)
- Folic Acid inhibits the reaction [1,2-Dimethylhydrazine results in increased expression of TMEM176A mRNA] (PMID 22206623)
- Folic Acid inhibits the reaction [1,2-Dimethylhydrazine results in increased expression of TMEM176B mRNA] (PMID 22206623)
- [Methionine deficiency co-treated with Choline deficiency co-treated with Folic Acid deficiency] results in increased methylation of TMEM178 gene (PMID 20938992)
- [1,2-Dimethylhydrazine co-treated with Folic Acid] results in decreased expression of TMEM183A mRNA (PMID 22206623)
- [1,2-Dimethylhydrazine co-treated with Folic Acid] results in decreased expression of TMEM184B mRNA (PMID 22206623)
- [Methionine deficiency co-treated with Choline deficiency co-treated with Folic Acid deficiency] results in increased expression of TMEM184C mRNA (PMID 20938992)
- [1,2-Dimethylhydrazine co-treated with Folic Acid] results in decreased expression of TMEM19 mRNA (PMID 22206623)
- [Methionine deficiency co-treated with Choline deficiency co-treated with Folic Acid deficiency] results in decreased methylation of TMEM192 gene (PMID 20938992)
- [1,2-Dimethylhydrazine co-treated with Folic Acid] results in increased expression of TMEM198B mRNA (PMID 22206623)
- [1,2-Dimethylhydrazine co-treated with Folic Acid] results in increased expression of TMEM200A mRNA (PMID 22206623)
- [1,2-Dimethylhydrazine co-treated with Folic Acid] results in decreased expression of TMEM203 mRNA (PMID 22206623)
- [1,2-Dimethylhydrazine co-treated with Folic Acid] results in decreased expression of TMEM208 mRNA (PMID 22206623)
- Folic Acid inhibits the reaction [1,2-Dimethylhydrazine results in decreased expression of TMEM210 mRNA] (PMID 22206623)
- Folic Acid inhibits the reaction [1,2-Dimethylhydrazine results in increased expression of TMEM214 mRNA] (PMID 22206623)
- [1,2-Dimethylhydrazine co-treated with Folic Acid] results in decreased expression of TMEM216 mRNA (PMID 22206623)
- [1,2-Dimethylhydrazine co-treated with Folic Acid] results in decreased expression of TMEM218 mRNA (PMID 22206623)
- [1,2-Dimethylhydrazine co-treated with Folic Acid] results in decreased expression of TMEM223 mRNA (PMID 22206623)
- [1,2-Dimethylhydrazine co-treated with Folic Acid] results in decreased expression of TMEM234 mRNA (PMID 22206623)
- [Methionine deficiency co-treated with Choline deficiency co-treated with Folic Acid deficiency] results in increased expression of TMEM237 mRNA (PMID 20938992)
- Folic Acid inhibits the reaction [1,2-Dimethylhydrazine results in increased expression of TMEM242 mRNA] (PMID 22206623)
- [1,2-Dimethylhydrazine co-treated with Folic Acid] results in decreased expression of TMEM243 mRNA (PMID 22206623)
- [1,2-Dimethylhydrazine co-treated with Folic Acid] results in decreased expression of TMEM248 mRNA (PMID 22206623)
- Folic Acid inhibits the reaction [1,2-Dimethylhydrazine results in decreased expression of TMEM25 mRNA] (PMID 22206623)
- [1,2-Dimethylhydrazine co-treated with Folic Acid] results in decreased expression of TMEM256 mRNA (PMID 22206623)
- [1,2-Dimethylhydrazine co-treated with Folic Acid] results in decreased expression of TMEM258 mRNA (PMID 22206623)
- [1,2-Dimethylhydrazine co-treated with Folic Acid] results in increased expression of TMEM259 mRNA (PMID 22206623)
- [1,2-Dimethylhydrazine co-treated with Folic Acid] results in decreased expression of TMEM263 mRNA (PMID 22206623)
- Folic Acid inhibits the reaction [1,2-Dimethylhydrazine results in decreased expression of TMEM30A mRNA] (PMID 22206623)
- [Methionine deficiency co-treated with Choline deficiency co-treated with Folic Acid deficiency] results in decreased expression of TMEM33 mRNA (PMID 20938992)
- [Methionine deficiency co-treated with Choline deficiency co-treated with Folic Acid deficiency] results in decreased methylation of TMEM39A gene (PMID 20938992)
- [Methionine deficiency co-treated with Choline deficiency co-treated with Folic Acid deficiency] results in increased expression of TMEM40 mRNA (PMID 20938992)
- [1,2-Dimethylhydrazine co-treated with Folic Acid] results in decreased expression of TMEM42 mRNA (PMID 22206623)
- [1,2-Dimethylhydrazine co-treated with Folic Acid] results in decreased expression of TMEM43 mRNA (PMID 22206623)
- [Methionine deficiency co-treated with Choline deficiency co-treated with Folic Acid deficiency] results in increased expression of TMEM43 mRNA (PMID 20938992)
- [Methionine deficiency co-treated with Choline deficiency co-treated with Folic Acid deficiency] results in increased expression of TMEM45A mRNA (PMID 20938992)
- [1,2-Dimethylhydrazine co-treated with Folic Acid] results in decreased expression of TMEM45B mRNA (PMID 22206623)
- [Methionine deficiency co-treated with Choline deficiency co-treated with Folic Acid deficiency] results in increased expression of TMEM45B mRNA (PMID 20938992)
- [Methionine deficiency co-treated with Choline deficiency co-treated with Folic Acid deficiency] results in increased expression of TMEM47 mRNA (PMID 20938992)
- [1,2-Dimethylhydrazine co-treated with Folic Acid] results in decreased expression of TMEM50A mRNA (PMID 22206623)
- [1,2-Dimethylhydrazine co-treated with Folic Acid] results in decreased expression of TMEM51 mRNA (PMID 22206623)
- [1,2-Dimethylhydrazine co-treated with Folic Acid] results in decreased expression of TMEM53 mRNA (PMID 22206623)
- [1,2-Dimethylhydrazine co-treated with Folic Acid] results in decreased expression of TMEM54 mRNA (PMID 22206623)
- [1,2-Dimethylhydrazine co-treated with Folic Acid] results in decreased expression of TMEM59 mRNA (PMID 22206623)
- [1,2-Dimethylhydrazine co-treated with Folic Acid] results in decreased expression of TMEM60 mRNA (PMID 22206623)
- [1,2-Dimethylhydrazine co-treated with Folic Acid] results in decreased expression of TMEM63A mRNA (PMID 22206623)
- [Methionine deficiency co-treated with Choline deficiency co-treated with Folic Acid deficiency] results in increased methylation of TMEM63A gene (PMID 20938992)
- [1,2-Dimethylhydrazine co-treated with Folic Acid] results in decreased expression of TMEM63B mRNA (PMID 22206623)
- [Methionine deficiency co-treated with Choline deficiency co-treated with Folic Acid deficiency] results in decreased methylation of TMEM65 gene (PMID 20938992)
- [1,2-Dimethylhydrazine co-treated with Folic Acid] results in decreased expression of TMEM70 mRNA (PMID 22206623)
- [Methionine deficiency co-treated with Choline deficiency co-treated with Folic Acid deficiency] results in increased expression of TMEM71 mRNA (PMID 20938992)
- [1,2-Dimethylhydrazine co-treated with Folic Acid] results in increased expression of TMEM80 mRNA (PMID 22206623)
- [Methionine deficiency co-treated with Choline deficiency co-treated with Folic Acid deficiency] results in increased expression of TMEM86A mRNA (PMID 20938992)
- Folic Acid inhibits the reaction [1,2-Dimethylhydrazine results in increased expression of TMEM88 mRNA] (PMID 22206623)
- [1,2-Dimethylhydrazine co-treated with Folic Acid] results in decreased expression of TMEM9 mRNA (PMID 22206623)
- [1,2-Dimethylhydrazine co-treated with Folic Acid] results in decreased expression of TMEM97 mRNA (PMID 22206623)
- [1,2-Dimethylhydrazine co-treated with Folic Acid] results in decreased expression of TMEM98 mRNA (PMID 22206623)
- [Methionine deficiency co-treated with Choline deficiency co-treated with Folic Acid deficiency] results in decreased methylation of TMIE gene (PMID 20938992)
- Folic Acid inhibits the reaction [1,2-Dimethylhydrazine results in decreased expression of TMLHE mRNA] (PMID 22206623)
- [1,2-Dimethylhydrazine co-treated with Folic Acid] results in decreased expression of TMPO mRNA (PMID 22206623)
- [Methionine deficiency co-treated with Choline deficiency co-treated with Folic Acid deficiency] results in decreased methylation of and results in increased expression of TMPRSS2 (PMID 20938992)
- [Methionine deficiency co-treated with Choline deficiency co-treated with Folic Acid deficiency] results in decreased methylation of TMPRSS2 gene (PMID 20938992)
- [Methionine deficiency co-treated with Choline deficiency co-treated with Folic Acid deficiency] results in increased expression of TMPRSS2 mRNA (PMID 20938992)
- [1,2-Dimethylhydrazine co-treated with Folic Acid] results in decreased expression of TMPRSS4 mRNA (PMID 22206623)
- [Methionine deficiency co-treated with Choline deficiency co-treated with Folic Acid deficiency] results in increased expression of TMPRSS4 mRNA (PMID 20938992)
- [Methionine deficiency co-treated with Choline deficiency co-treated with Folic Acid deficiency] results in increased expression of TMSB10 mRNA (PMID 20938992)
- [Methionine deficiency co-treated with Choline deficiency co-treated with Folic Acid deficiency] results in increased expression of TMSB4X mRNA (PMID 20938992)
- [Methionine deficiency co-treated with Choline deficiency co-treated with Folic Acid deficiency] results in decreased expression of TMT1A mRNA (PMID 20938992)
- [Methionine deficiency co-treated with Choline deficiency co-treated with Folic Acid deficiency] results in decreased expression of TMTC2 mRNA (PMID 20938992)
- [1,2-Dimethylhydrazine co-treated with Folic Acid] results in decreased expression of TMTC3 mRNA (PMID 22206623)
- [Methionine deficiency co-treated with Choline deficiency co-treated with Folic Acid deficiency] results in decreased methylation of TMUB1 gene (PMID 20938992)
- [1,2-Dimethylhydrazine co-treated with Folic Acid] results in decreased expression of TMX2 mRNA (PMID 22206623)
- [Methionine deficiency co-treated with Choline deficiency co-treated with Folic Acid deficiency] results in increased methylation of TMX4 gene (PMID 20938992)
- [Methionine deficiency co-treated with Choline deficiency co-treated with Folic Acid deficiency] results in increased expression of TNC mRNA (PMID 20938992)
- [Choline deficiency co-treated with Folic Acid deficiency co-treated with Methionine deficiency] results in increased expression of TNF mRNA (PMID 29127188)
- [Folic Acid co-treated with Sodium Bicarbonate] results in increased expression of TNF mRNA (PMID 25559736)
- Folic Acid inhibits the reaction [Dietary Fats results in increased expression of TNF protein] (PMID 29986310)
- Folic Acid inhibits the reaction [lipopolysaccharide, E coli O55-B5 results in increased expression of TNF mRNA] (PMID 27738387)
- Folic Acid inhibits the reaction [lipopolysaccharide, E coli O55-B5 results in increased secretion of TNF protein] (PMID 27738387)
- Folic Acid inhibits the reaction [Lipopolysaccharides results in increased expression of TNF] (PMID 24177262)
- Folic Acid inhibits the reaction [Lipopolysaccharides results in increased expression of TNF mRNA] (PMID 21528358)
- Folic Acid inhibits the reaction [Lipopolysaccharides results in increased secretion of TNF protein] (PMID 21528358)
- Folic Acid inhibits the reaction [sodium arsenite results in increased expression of TNF protein] (PMID 39720976)
- [Methionine deficiency co-treated with Choline deficiency co-treated with Folic Acid deficiency] results in increased expression of TNF mRNA (PMID 20938992)
- Nicorandil inhibits the reaction [Folic Acid results in increased expression of TNF protein] (PMID 33404076)
- nilotinib inhibits the reaction [Folic Acid results in increased expression of TNF protein] (PMID 31593741)
- pyrrolidine dithiocarbamic acid inhibits the reaction [[Folic Acid co-treated with Sodium Bicarbonate] results in increased expression of TNF mRNA] (PMID 25559736)
- Trimetazidine inhibits the reaction [Folic Acid results in increased expression of TNF protein] (PMID 35191561)
- [1,2-Dimethylhydrazine co-treated with Folic Acid] results in increased expression of TNFAIP1 mRNA (PMID 22206623)
- [Methionine deficiency co-treated with Choline deficiency co-treated with Folic Acid deficiency] results in increased expression of TNFAIP3 mRNA (PMID 20938992)
- [1,2-Dimethylhydrazine co-treated with Folic Acid] results in decreased expression of TNFAIP8 mRNA (PMID 22206623)
- [Methionine deficiency co-treated with Choline deficiency co-treated with Folic Acid deficiency] results in decreased methylation of and results in increased expression of TNFAIP8 (PMID 20938992)
- [Methionine deficiency co-treated with Choline deficiency co-treated with Folic Acid deficiency] results in decreased methylation of TNFAIP8 gene (PMID 20938992)
- [Methionine deficiency co-treated with Choline deficiency co-treated with Folic Acid deficiency] results in increased expression of TNFAIP8 mRNA (PMID 20938992)
- [1,2-Dimethylhydrazine co-treated with Folic Acid] results in decreased expression of TNFAIP8L1 mRNA (PMID 22206623)
- [Methionine deficiency co-treated with Choline deficiency co-treated with Folic Acid deficiency] results in increased expression of TNFAIP8L2 mRNA (PMID 20938992)
- [Methionine deficiency co-treated with Choline deficiency co-treated with Folic Acid deficiency] results in decreased methylation of and results in increased expression of TNFRSF10B (PMID 20938992)
- [Methionine deficiency co-treated with Choline deficiency co-treated with Folic Acid deficiency] results in decreased methylation of TNFRSF10B gene (PMID 20938992)
- [Methionine deficiency co-treated with Choline deficiency co-treated with Folic Acid deficiency] results in increased expression of TNFRSF10B mRNA (PMID 20938992)
- [1,2-Dimethylhydrazine co-treated with Folic Acid] results in decreased expression of TNFRSF11A mRNA (PMID 22206623)
- [Methionine deficiency co-treated with Choline deficiency co-treated with Folic Acid deficiency] results in increased expression of TNFRSF11A mRNA (PMID 20938992)
- Folic Acid inhibits the reaction [1,2-Dimethylhydrazine results in increased expression of TNFRSF11B mRNA] (PMID 22206623)
- [Methionine deficiency co-treated with Choline deficiency co-treated with Folic Acid deficiency] results in increased expression of TNFRSF11B mRNA (PMID 20938992)
- Folic Acid inhibits the reaction [1,2-Dimethylhydrazine results in increased expression of TNFRSF12A mRNA] (PMID 22206623)
- [Methionine deficiency co-treated with Choline deficiency co-treated with Folic Acid deficiency] results in increased expression of TNFRSF12A mRNA (PMID 20938992)
